# NAN 190
Type: synthetic organic

Targets:
- 5-HT1A receptor [HTR1A] (antagonist; pKi 9.4; human; PMID 9760039)
- 5-HT1F receptor [HTR1F] (agonist, partial agonist; pKi 6.7; human; PMID 8380639)
- α1A-adrenoceptor [ADRA1A] (antagonist; pKi 10.1; human; PMID 11459121)
- α1B-adrenoceptor [ADRA1B] (antagonist; pKi 9.2; human; PMID 11459121)
- α1D-adrenoceptor [ADRA1D] (antagonist; pKi 9.2; human; PMID 11459121)